ATP8B4-CDC50B P4-ATPase complex
Organism: Homo sapiens
Complex Portal accession: CPX-6306
Also called: ATP8B4-CDC50B flippase complex; Class 1b flippase complex
Assembly: Heterodimer

A membrane pump which actively translocates, or flips, phospholipids across cell membranes from the exoplasmic to the cytoplasmic leaflet of the lipid bilayer. This generates and maintains membrane lipid asymmetry, a property essential for a wide variety of cellular processes such as vesicle budding and intracellular vesicle trafficking. Transport is accomplished by cyclic changes between two main enzyme conformations, during which the ATP8B4 ATPase is phosphorylated by ATP at a conserved aspartate residue (Asp-392) and subsequently dephosphorylated. CDC50 proteins are required for transport of P4‐ATPases from the endoplasmic reticulum to their final destinations and may also affect the catalytic cycle of the complex.

Properties: ATP-dependent phosphorylation induces a large rotational movement of the actuator domain of the ATPase around the phosphorylation site in the phosphorylation domain. This is accompanied by lateral shifts of the first and second transmembrane helices, thereby allowing phospholipid binding. The phospholipid head group passes through the hydrophilic cleft, while the acyl chain is exposed toward the lipid environment.

Gene Ontology: plasma membrane (GO:0005886); flippase activity (GO:0140327); ATP binding (GO:0005524); ATPase activity (GO:0016887); phospholipid-translocating ATPase complex (GO:1990531)

Components:
1. CDC50B (Cell cycle control protein 50B, UniProt Q3MIR4), 1 copy
2. ATP8B4 (Probable phospholipid-transporting ATPase IM, UniProt Q8TF62), 1 copy

EC: 7.6.2.1
Rhea reactions: RHEA:38567
Evidence: physical interaction evidence used in manual assertion (ECO:0000353); intact:EBI-26441667
References: PMID 27458383, PMID 20961850, PMID 30509129, PMID 26567335, PMID 25315773